KIF1A
Organism: Homo sapiens
Identifier: Q12756
Protein name: Kinesin-like protein KIF1A

Regulation collected from pathway and interaction resources:
CALM3 (Calmodulin-3) activates KIF1A [HINT, SIGNOR; PMID 33961781, 35271311, 30021165]
CALM1 (Calmodulin-1) activates KIF1A [SIGNOR; PMID 30021165]
CALM2 (Calmodulin-2) activates KIF1A [SIGNOR; PMID 30021165]
TANC2 (Protein TANC2) activates KIF1A [SIGNOR; PMID 30021165]
Signalling regulators without a cited paper, each acts on KIF1A: ATM [SPIKE]
Binding partners, no direction known: AR [HPRD, Lit-BM-17; PMID 15604093, 24722188]; KIF1A [DIP, DOMINO, HINT, HPRD, IntAct; PMID 22863567, 15014437]

Intercellular roles and location: intracellular